Automatic matches of the figure's words to Homo sapiens gene names (unchecked): SLC26A4

Caption: The Carotenoid Biosynthetic Pathway in Plants.Note that PSY is central, catalyzing the first committed biosynthetic step in carotenogenesis. IPP, isopentenyl-diphosphate; DMAPP, dimethylallyl-diphosphate; GGPP, geranylgeranyl-diphosphate; GGPS, geranylgeranyl-diphosphate synthase; PDS, phytoene desaturase; ZISO, ζ-carotene isomerase; ZDS, ζ-carotene desaturase; CRTISO, carotene isomerase; LCY, lycopene β and ε-cyclase. The dashed arrow represents multiple enzymatic steps.
Paper: Provitamin A Accumulation in Cassava (Manihot esculenta) Roots Driven by a Single Nucleotide Polymorphism in a Phytoene Synthase Gene. Ralf Welsch, et al. Plant Cell. 2010 Oct;22(10):3348-3356. PMC2990137, F1
Pathway figure: The Carotenoid Biosynthetic Pathway in Plants.Note that PSY is central, catalyzing the first committed biosynthetic step in carotenogenesis
